MNXR199820: reaction in the MetaNetX namespace

Reaction: SEP-384 + H2O = SEP-327 + glycine
Mass and charge balanced.
Compounds:
- SEP-384 (MNXM1559717; metacycM:CPD-25568), C14H22N7O6, charge 1, SMILES [NH3+]CC(=O)N[C@@H]1[C@@H](O)[C@H](O)[C@@H](NC2=C3NC=NC3=NC=N2)O[C@H]1C(O)CO
- H2O (WATER; mnx:WATER), H2O, charge 0, SMILES [H]O[H]
- SEP-327 (MNXM1559718; metacycM:CPD-25569), C12H19N6O5, charge 1, SMILES [NH3+][C@@H]1[C@@H](O)[C@H](O)[C@@H](NC2=C3NC=NC3=NC=N2)O[C@H]1C(O)CO
- glycine (MNXM29; chebi:57305), C2H5NO2, charge 0, SMILES [NH3+]CC(=O)[O-]

The same reaction in each source database:
- MetaCyc RXN-23132: SEP-327 + glycine => SEP-384 + H2O
